Cefacetrile
KEGG drug group DG00554

Class:
Antibacterial
DG01710  beta-Lactam antibiotic
DG01714  Cephalosporin skeleton group
DG01488  Cephem
DG01774  First-generation cephalosporin

Members:
D07629  Cefacetrile (INN)
D01262  Cephacetrile sodium (USAN); Cefacetrile sodium (JAN)

Comment:
ATC code: J01DB10
